A drug

[Properties]
* Formula: C17H18FN3O3. C3H6O3
* Exact mass: 421.1649
* Mol weight: 421.42

[Efficacy]
* Antibacterial, Nucleic acid biosynthesis inhibitor

[Targets]
* DNA gyrase

[Interactions]
* CYP inhibition: CYP1A2

[Class]
* Antibacterial
* DG01550  Quinolone
* DG01549  Fluoroquinolone
* Metabolizing enzyme inhibitor
* DG01634  CYP1A2 inhibitor

Name of this drug: Ciprofloxacin lactate
KEGG drug D07702
Also called: Ciproxin (TN)

[Classification]
* Anatomical Therapeutic Chemical (ATC) classification > J ANTIINFECTIVES FOR SYSTEMIC USE > J01 ANTIBACTERIALS FOR SYSTEMIC USE > J01M QUINOLONE ANTIBACTERIALS > J01MA Fluoroquinolones > J01MA02 Ciprofloxacin
* Anatomical Therapeutic Chemical (ATC) classification > S SENSORY ORGANS > S01 OPHTHALMOLOGICALS > S01A ANTIINFECTIVES > S01AE Fluoroquinolones > S01AE03 Ciprofloxacin
* Anatomical Therapeutic Chemical (ATC) classification > S SENSORY ORGANS > S02 OTOLOGICALS > S02A ANTIINFECTIVES > S02AA Antiinfectives > S02AA15 Ciprofloxacin
* Anatomical Therapeutic Chemical (ATC) classification > S SENSORY ORGANS > S03 OPHTHALMOLOGICAL AND OTOLOGICAL PREPARATIONS > S03A ANTIINFECTIVES > S03AA Antiinfectives > S03AA07 Ciprofloxacin
* Drug groups > Antibacterial > DG01550  Quinolone > DG01549  Fluoroquinolone > DG00617  Ciprofloxacin
* Drug groups > Metabolizing enzyme inhibitor > DG01634  CYP1A2 inhibitor > DG00617  Ciprofloxacin
* Antimicrobials > Antibacterials > Nucleic acid synthesis inhibitor > Fluoroquinolone
* Drug metabolizing enzymes and transporters [br08309.html] > Drug metabolizing enzymes

[Comment]
* ATC code: J01MA02 S01AE03 S02AA15 S03AA07
* Chemical structure group: DG00617
* Product (DG00617): D00186<JP/US> D02216<JP/US>

[Cross-references]
* CAS: 97867-33-9
* PubChem: 51092000
* LigandBox: D07702
